# hsa-miR-4434

Organism: Mus musculus
Source: miRTarBase
Content: experimentally tested microRNA to target interactions; genes are those of the organism named

Weak evidence from HITS-CLIP聽, PMID 24038734 (1):
Tbc1d13
